Pathway: glycerophospholipid metabolism
Organism: Bartonella tribocorum (strain DSM 28219 / CCUG 45778 / CIP 105476 / IBS 506)

Class: Membrane lipid metabolism

Member: Glycerol-3-phosphate dehydrogenase [NAD(P)+], gene gpsA (BT_0137), UniProt A9IM16, EC 1.1.1.94
  dihydroxyacetone phosphate + NADH + H(+) => sn-glycerol 3-phosphate + NAD(+) [RHEA:11092]
  dihydroxyacetone phosphate + NADPH + H(+) => sn-glycerol 3-phosphate + NADP(+) [RHEA:11096]
  Location: Cytoplasm
  Evidence for the pathway: by sequence model
